Organism: Homo sapiens
Specific function: Collagen receptor involved in collagen-induced platelet adhesion and activation. Plays a key role in platelet procoagulant activity and subsequent thrombin and fibrin formation. This procoagulant function may contribute to arterial and venous thrombus formation. The signaling pathway involves the FcR gamma-chain, the Src kinases (likely FYN or LYN) and SYK, the adapter protein LAT and leads to the activation of PLCG2.
Domains: Ig_2 (PF13895)

## Pathways
ECM-receptor interaction (map04512); Platelet activation (map04611)

## Associated metabolites
Fibrin

## Gene Ontology
Biological process: leukocyte migration; enzyme linked receptor protein signaling pathway; blood coagulation; platelet activation
Cellular component: cell surface; tetraspanin-enriched microdomain; integral to plasma membrane; plasma membrane; extracellular vesicular exosome
Molecular function: transmembrane signaling receptor activity; collagen binding; signaling receptor activity

## References
PMID 15489334, PMID 15057824, PMID 10961879, PMID 11027634, PMID 9295288, PMID 16014566, PMID 16405521, PMID 18955485, PMID 21552524, PMID 16861347, PMID 19552682

Protein: Platelet glycoprotein VI (gene GP6, UniProt Q9HCN6, HMDBP13518); also called GPVI, Glycoprotein 6